Organism: Comamonadaceae
Source: RegPrecise 3
Regulator type: Transcription factor
Genomes: Acidovorax sp. JS42 (13 genes); Polaromonas sp. JS666 (12 genes); Rhodoferax ferrireducens DSM 15236 (12 genes); Polaromonas naphthalenivorans CJ2 (12 genes); Verminephrobacter eiseniae EF01-2 (9 genes); Leptothrix cholodnii SP-6 (11 genes); Acidovorax avenae subsp. citrulli AAC00-1 (13 genes); Delftia acidovorans SPH-1 (13 genes); Comamonas testosteroni KF-1 (13 genes); Methylibium petroleiphilum PM1 (10 genes); Variovorax paradoxus S110 (13 genes)
Most common sites: TCTTATGTCTTATATAAGATATGATC, GATCATATCTTATATAAGACATAAGA, ATTTATCTCTTATATAAGACATAAGA, TCTTATGTCTTATATAAGATATGATA, TATCATATCTTATATAAGACATAAGA, ATTTTTGTCTTATATAAGACATAAGA

Regulated gene orthologs, most conserved first:
- sdhR (Transcriptional regulator of TCA cycle, GntR family): 11 of 11 genomes (Ajs_2792, Bpro_3599, Rfer_1802, Pnap_3031, Veis_4355, Lcho_2707, Aave_2205, Daci_2428, CtesDRAFT_0621, Mpe_A2171, Vapar_1431)
- sdhC (Succinate dehydrogenase cytochrome b-556 subunit): 11 of 11 genomes (Ajs_2793, Bpro_3600, Rfer_1801, Pnap_3032, Veis_4354, Lcho_2706, Aave_2204, Daci_2427, CtesDRAFT_0620, Mpe_A2170, Vapar_1430)
- sdhD (Succinate dehydrogenase hydrophobic membrane anchor protein): 11 of 11 genomes (Ajs_2794, Bpro_3601, Rfer_1800, Pnap_3033, Veis_4353, Lcho_2705, Aave_2203, Daci_2426, CtesDRAFT_0619, Mpe_A2169, Vapar_1429)
- sdhA (Succinate dehydrogenase flavoprotein subunit (EC 1.3.99.1)): 11 of 11 genomes (Ajs_2795, Bpro_3602, Rfer_1799, Pnap_3034, Veis_4352, Lcho_2704, Aave_2202, Daci_2425, CtesDRAFT_0618, Mpe_A2168, Vapar_1428)
- sdhB (Succinate dehydrogenase iron-sulfur protein (EC 1.3.99.1)): 11 of 11 genomes (Ajs_2796, Bpro_3603, Rfer_1798, Pnap_3035, Veis_4351, Lcho_2703, Aave_2201, Daci_2424, CtesDRAFT_0617, Mpe_A2167, Vapar_1427)
- mdh (Malate dehydrogenase (EC 1.1.1.37)): 11 of 11 genomes (Ajs_2791, Bpro_3598, Rfer_1803, Pnap_3030, Veis_4356, Lcho_2708, Aave_2206, Daci_2429, CtesDRAFT_0622, Mpe_A2172, Vapar_1432)
- aceA (Isocitrate lyase (EC 4.1.3.1)): 11 of 11 genomes (Ajs_2401, Bpro_2101, Rfer_1335, Pnap_2855, Veis_3088, Lcho_1744, Aave_2860, Daci_4617, CtesDRAFT_0860, Mpe_A1889, Vapar_1869)
- COG2938 (succinate dehydrogenase iron-sulfur subunit): 10 of 11 genomes (Ajs_2797, Bpro_3604, Rfer_1797, Pnap_3036, Lcho_2702, Aave_2200, Daci_2423, CtesDRAFT_0616, Mpe_A2166, Vapar_1426)
- gltA (Citrate synthase (si) (EC 2.3.3.1)): 10 of 11 genomes (Ajs_2798, Bpro_3605, Rfer_1796, Pnap_3037, Lcho_2701, Aave_2199, Daci_2422, CtesDRAFT_0615, Mpe_A2165, Vapar_1425)
- acnB (Aconitate hydratase (EC 4.2.1.3)): 10 of 11 genomes (Ajs_2787, Bpro_3595, Rfer_1806, Pnap_3027, Veis_4358, Lcho_2711, Aave_2210, Daci_2433, CtesDRAFT_0626, Vapar_1436)
- Aave_2209 (hypothetical protein): 9 of 11 genomes (Ajs_2788, Bpro_3596, Rfer_1805, Pnap_3028, Veis_4357, Aave_2209, Daci_2432, CtesDRAFT_0625, Vapar_1435)
- citE (Citrate lyase beta chain (EC 4.1.3.6)): 7 of 11 genomes (Ajs_2789, Bpro_3597, Pnap_3029, Aave_2208, Daci_2431, CtesDRAFT_0624, Vapar_1434)
- tam (Trans-aconitate 2-methyltransferase (EC 2.1.1.144)): 5 of 11 genomes (Ajs_2790, Aave_2207, Daci_2430, CtesDRAFT_0623, Vapar_1433)

Regulog: SdhR - Comamonadaceae
Biological process: Tricarboxylic acid cycle
Regulator family: GntR/Others
